Dynorphin A
Type: small molecule
Organism: Homo sapiens
Identifier: CHEBI:4727

Targets:
Dynorphin A (small molecule) up-regulates the activity of OPRD1 by chemical activation. PMID 9686407
Dynorphin A (small molecule) up-regulates the activity of OPRK1 by chemical activation. PMID 31160049, PMID 9686407
Dynorphin A (small molecule) up-regulates the activity of OPRM1 by chemical activation. PMID 9686407